Gene set: LATERAL_ROOT_PRIMORDIUM
Species: Arabidopsis thaliana
Database: PlantGSEA
Description: PO:0000016 lateral root primordium
Authors: TAIR workers
Collection: PO

Genes (78):
ABCG11, AGL21, ARF19, ASA1, ASB1, AT1G22270, AT1G47485, AT1G55260, BBM, BUB3.1, BUBR1, CER3, CKX5, CLE20, CUL3, CYP79B2, CYP79B3, CYTC-1, DELTA-TIP, DOT2, E2F1, ERD9, EXO70D1, EXO70G1, EXO70G2,
GAF1, GAMMA-H2AX, HB-12, HDG7, HTA13, HTA2, HTA6, HTA8, IDD1, LOX1, LOX3, LOX5, LP1, LRP1, LTP3, LTP4, LTP5, MAD2, MDO1, MLO10, MLO2, MLO3, MLO4, MLO6, MTA,
NKS1, NPH4, NRT1.1, POK1, POK2, PUCHI, QQT1, RLK902, RPL16B, RVE1, SHI, SLAH2, SNX2a, SNX2b, STY2, TCH2, TPST, UGT85A1, UGT85A2, UGT85A3, UGT85A4, UGT85A5, UGT85A7, WAG1, WAG2,
WOX13, XYP2, YUC8
